Identification of Pathway Markers in Intracranial Aneurysm Using Genome-Wide Association Data from Two Different Populations
The Identification of Pathway Markers in Intracranial Aneurysm Using Genome-Wide Association Data from Two Different Populations. Burcu Bakir-Gungor, et al. PLoS One. 2013;8(3):e57022. PMC3590201, F1

The set of genes shown in blue includes genes that are found by EU GWAS; yellow includes genes that are found by JP GWAS; red includes genes that are found both by EU and JP GWAS.

Possible Homo sapiens genes, matched automatically to the figure's text: NFIB, DAO, BDNF, EGF, FLNA, JUN, ATF2, CYC1, TNF, DAXX, MAX, MEF2C, TAB2, ECSIT, NLK
